amb2 Integrin signaling

Organism: Homo sapiens
Source: NCI-Nature Pathway Interaction Database amb2_neutrophils_pathway

Outcomes:
- actin filament polymerization: activators (+): MYHC2A (MYH2)
- phagocytosis triggered by activation of immune response cell surface activating receptor: activators (+): alphaM/beta2 Integrin
- leukocyte adhesion: activators (+): alphaM/beta2 Integrin/JAM-B/JAM-C
- leukocyte adhesion: activators (+): alphaM/beta2 Integrin/RAGE/HMGB1
- leukocyte adhesion: activators (+): alphaM/beta2 Integrin/Thy1
- dendritic cell antigen processing and presentation: activators (+): magnesium ion binding
- dendritic cell antigen processing and presentation: activators (+): alphaM/beta2 Integrin
- fibrinolysis: activators (+): alphaM/beta2 Integrin/uPA/Plasminogen
- positive regulation of phagocytosis: activators (+): Rap1/GTP {active}
- positive regulation of phagocytosis: activators (+): alphaM/beta2 Integrin/Hck
- Ligand binding: negative regulators: uPAR/alphaM/beta2 Integrin
- leukocyte activation during inflammatory response: activators (+): alphaM/beta2 Integrin/lipoprotein(a)
- leukocyte activation during inflammatory response: activators (+): Atherosclerosis
- cell migration: activators (+): alphaM/beta2 Integrin/proMMP-2
- cell migration: activators (+): alphaM/beta2 Integrin/proMMP-9

Steps (the source gives no order; links and order are inferred where one step's product is used by another):

Reaction 1
Equation: RhoA/GDP {inactive} => RhoA/GTP {active}
Catalysed by: alphaM/beta2 Integrin | aMb2 protein ligands
Activators (+): the process complement component iC3b receptor activity
Where:
  RhoA/GDP {inactive} = complex of GDP, RHOA
  RhoA/GTP {active} = complex of GTP, RHOA
  alphaM/beta2 Integrin = complex of alphaM Integrin (ITGAM), beta2 Integrin (ITGB2)
PMID: 16391519, 15090462, 16567504, 15304494, 9831565
Followed by: step 2, cell migration

Reaction 2: Transport with reaction
Equation: MYHC2A (MYH2) + ROCK1 => MYHC2A (MYH2) [phagocytic vesicle] + ROCK1 {active} [phagocytic vesicle]
Catalysed by: RhoA/GTP {active}
PMID: 16567504, 12194823
Followed by: actin filament polymerization

Reaction 3: Complex assembly
Equation: HMGB1 [extracellular region] + RAGE (AGER) + alphaM/beta2 Integrin => alphaM/beta2 Integrin/RAGE/HMGB1
Where:
  alphaM/beta2 Integrin/RAGE/HMGB1 = complex of RAGE (AGER), alphaM Integrin (ITGAM), beta2 Integrin (ITGB2), HMGB1
PMID: 17268551, 14623906
Followed by: step 4, leukocyte adhesion

Reaction 4
Equation: NF Kappa B1 (NFKB1) => NF Kappa B1 (NFKB1) {active}
Catalysed by: alphaM/beta2 Integrin/RAGE/HMGB1
PMID: 17133598, 17268551
Followed by: step 5, step 6

Reaction 5: Gene expression
Product: IL6
Takes place in: extracellular region
Activators (+): NF Kappa B1 (NFKB1) {active}

Reaction 6: Gene expression
Product: TNF-alpha
Takes place in: extracellular region
Activators (+): NF Kappa B1 (NFKB1) {active}

Reaction 7: Complex assembly
Equation: uPA (PLAU) + alphaM/beta2 Integrin => alphaM/beta2 Integrin/uPA
Where:
  alphaM/beta2 Integrin/uPA = complex of uPA (PLAU), alphaM Integrin (ITGAM), beta2 Integrin (ITGB2)
PMID: 14769799
Followed by: step 8

Reaction 8: Complex assembly
Equation: alphaM/beta2 Integrin/uPA + Plasminogen (PLG) => alphaM/beta2 Integrin/uPA/Plasminogen
Where:
  alphaM/beta2 Integrin/uPA/Plasminogen = complex of uPA (PLAU), alphaM Integrin (ITGAM), beta2 Integrin (ITGB2), Plasminogen (PLG) {active}
PMID: 14769799
Followed by: fibrinolysis

Reaction 9: Complex assembly
Equation: alphaM/beta2 Integrin + Lipoprotein(a) => alphaM/beta2 Integrin/lipoprotein(a)
Where:
  Lipoprotein(a) = complex of LDL, ApoB, apo(a) (LPA)
  alphaM/beta2 Integrin/lipoprotein(a) = complex of ApoB, LDL, alphaM Integrin (ITGAM), beta2 Integrin (ITGB2), apo(a) (LPA)
PMID: 16403785
Followed by: leukocyte activation during inflammatory response

Reaction 10: Complex assembly
Equation: proMMP-9 (MMP9) + alphaM/beta2 Integrin => alphaM/beta2 Integrin/proMMP-9
Where:
  alphaM/beta2 Integrin/proMMP-9 = complex of proMMP-9 (MMP9), alphaM Integrin (ITGAM), beta2 Integrin (ITGB2)
PMID: 15153528, 12824186
Followed by: cell migration

Reaction 11
Equation: RAP1/GDP {inactive} => Rap1/GTP {active}
Catalysed by: aMb2 non-protein ligands | alphaM/beta2 Integrin
Activators (+): the process complement component iC3b receptor activity
Where:
  RAP1/GDP {inactive} = complex of GDP, RAP1
  RAP1 = any of RAP1B, RAP1A
  Rap1/GTP {active} = complex of RAP1, GTP
PMID: 10985384
Followed by: positive regulation of phagocytosis

Reaction 12: Complex assembly
Equation: Thy1 + alphaM/beta2 Integrin => alphaM/beta2 Integrin/Thy1
Where:
  alphaM/beta2 Integrin/Thy1 = complex of alphaM Integrin (ITGAM), Thy1 {active}, beta2 Integrin (ITGB2)
PMID: 15004192
Followed by: leukocyte adhesion

Reaction 13: Complex assembly
Equation: alphaM/beta2 Integrin + Hck => alphaM/beta2 Integrin/Hck
Where:
  alphaM/beta2 Integrin/Hck = complex of alphaM Integrin (ITGAM), beta2 Integrin (ITGB2), Hck
PMID: 16854414
Followed by: positive regulation of phagocytosis

Reaction 14: Transport
Equation: alphaM/beta2 Integrin => alphaM/beta2 Integrin [phagocytic cup]
Catalysed by: aMb2 protein ligands | Fc receptor complex
PMID: 12941957
Followed by: phagocytosis triggered by activation of immune response cell surface activating receptor

Reaction 15: Complex assembly
Equation: proMMP-2 (MMP2) + alphaM/beta2 Integrin => alphaM/beta2 Integrin/proMMP-2
Where:
  alphaM/beta2 Integrin/proMMP-2 = complex of alphaM Integrin (ITGAM), beta2 Integrin (ITGB2), proMMP-2 (MMP2)
PMID: 12824186
Followed by: cell migration

Reaction 16: Complex assembly
Equation: JAM-C homodimer + JAM-B (JAM2) + alphaM/beta2 Integrin => JAM-C (JAM3) + alphaM/beta2 Integrin/JAM-B/JAM-C [adherens junction]
Where:
  JAM-C homodimer = complex of 2 JAM-C (JAM3)
  alphaM/beta2 Integrin/JAM-B/JAM-C = complex of alphaM Integrin (ITGAM), beta2 Integrin (ITGB2), JAM-B/JAM-C heterodimer
PMID: 12208882, 16093349
Followed by: leukocyte adhesion

Reaction 17: Complex assembly
Equation: Talin (TLN1) + alphaM/beta2 Integrin => alphaM/beta2 Integrin/Talin
Where:
  alphaM/beta2 Integrin/Talin = complex of Talin (TLN1), alphaM Integrin (ITGAM), beta2 Integrin (ITGB2)
PMID: 17202407

Reaction 18: Complex assembly
Equation: ICAM1 + alphaM/beta2 Integrin => alphaM/beta2 Integrin/ICAM1 {active}
Catalysed by: Ron/MSP
Where:
  alphaM/beta2 Integrin/ICAM1 {active} = complex of alphaM Integrin (ITGAM), beta2 Integrin (ITGB2), ICAM1
  Ron/MSP = complex of MSP (MST1), Ron (MST1R) {O-phospho-L-serine at 1394}
PMID: 12773513

Reaction 19: Complex assembly
Equation: tPA (PLAT) + LRP1 + alphaM/beta2 Integrin => alphaM/beta2 Integrin/LRP/tPA
Where:
  alphaM/beta2 Integrin/LRP/tPA = complex of tPA (PLAT), LRP1, alphaM Integrin (ITGAM), beta2 Integrin (ITGB2)

Reaction 20: Complex assembly
Equation: CTGF (CCN2) + alphaM/beta2 Integrin => alphaM/beta2 Integrin/CTGF
Where:
  alphaM/beta2 Integrin/CTGF = complex of alphaM Integrin (ITGAM), CTGF (CCN2), beta2 Integrin (ITGB2)
PMID: 12736251, 12036876

Reaction 21: Complex assembly
Equation: P-selectin oligomer + alphaM/beta2 Integrin + PSGL1 (SELPLG) => alphaM/beta2 Integrin/P-Selectin/PSGL1
Where:
  P-selectin oligomer = complex of P-selectin (SELP)
  alphaM/beta2 Integrin/P-Selectin/PSGL1 = complex of PSGL1 (SELPLG), alphaM Integrin (ITGAM), beta2 Integrin (ITGB2), P-selectin (SELP)
PMID: 9920836, 15217824

Participating genes (32): AGER, APOB, CCN2, HCK, HMGB1, ICAM1, IL6, ITGAM, ITGB2, JAM2, JAM3, LPA, LRP1, MMP2, MMP9, MST1, MST1R, MYH2, NFKB1, PLAT, PLAU, PLAUR, PLG, RAP1A, RAP1B, RHOA, ROCK1, SELP, SELPLG, THY1, TLN1, TNF